Urea degradation in Streptomyces griseus subsp. griseus (strain JCM 4626 / CBS 651.72 / NBRC 13350 / KCC S-0626 / ISP 5235)

Class: Nitrogen metabolism

Sub-pathway: CO(2) and NH(3) from urea (urease route)
Step 1 of 1: Urease subunit gamma, gene ureA (SGR_6295), UniProt B1W5G7, EC 3.5.1.5
  urea + 2 H2O + H(+) = hydrogencarbonate + 2 NH4(+) [RHEA:20557]
  Location: Cytoplasm
  Evidence for the pathway: by sequence model
Step 1 of 1: Urease subunit beta, gene ureB (SGR_6296), UniProt B1W5G8, EC 3.5.1.5
  urea + 2 H2O + H(+) = hydrogencarbonate + 2 NH4(+) [RHEA:20557]
  Location: Cytoplasm
  Evidence for the pathway: by sequence model
